EC 2.3.1.87: aralkylamine N-acetyltransferase (BRENDA) (part 1 of 4)
Reaction: acetyl-CoA + a 2-arylethylamine = CoA + an N-acetyl-2-arylethylamine
Class: Transferases > Acyltransferases > Transferring groups other than aminoacyl groups
Synonyms: AA-NAT, AANAT, AANAT1, AANAT2, AANATL7, AATNATL2, acetyl-CoA:aralkylamine N-acetyltransferase, acetyltransferase, arylalkylamine N-, arylalkylamine N-acetyltransferase, arylalkylamine N-acetyltransferase 1, arylalkylamine N-acetyltransferase 1a, arylalkylamine N-acetyltransferase 1b, arylalkylamine N-acetyltransferase 2, arylalkylamine N-acetyltransferase activity, arylalkylamine N-acetyltransferase like 7, arylalkylamine N-acetyltransferase-2, Bm-iAANAT, hAANAT, More, N-acetyltransferase, NAT, oAANAT, PaaNAT, serotonin acetylase, serotonin acetyltransferase, serotonin N-acetyltransferase, serotonin-N-acetyltransferase, SNA, SNAT
BRENDA pathways: serotonin metabolism
KEGG pathways: Biosynthesis of secondary metabolites; Histidine metabolism; Tryptophan metabolism
MetaCyc pathways: serotonin and melatonin biosynthesis

Fajardo, N.; Abreu, P.; Alonso, R. Determination of kinetic properties of serotonin-N-acetyltransferase in bovine pineal gland using HPLC with fluorimetric detection (1992), J. Pineal Res., 13, 80-84.
Organisms: Bos taurus, Rattus norvegicus
Substrates and products: acetyl-CoA + tryptamine -> CoA + N-acetyltryptamine [Rattus norvegicus, Bos taurus]
KM: 0.0287 mM for acetyl-CoA (cosubstrate tryptamine) [Bos taurus]; 0.0315 mM for tryptamine [Bos taurus]
Source tissue: pineal gland [Rattus norvegicus, Bos taurus]

Morrissey, J.J.; Edwards, S.B.; Lovenberg, W. Comparison of rat pineal gland and rat liver serotonin-N-acetyltransferase (1977), Biochem. Biophys. Res. Commun., 77, 118-123.
Organisms: Rattus norvegicus, Rattus norvegicus Sprague-Dawley
Substrates and products: acetyl-CoA + tryptamine -> CoA + N-acetyltryptamine [Rattus norvegicus, Rattus norvegicus Sprague-Dawley]
KM: 0.05 mM for acetyl-CoA (cosubstrate tryptamine, pineal gland) [Rattus norvegicus]; 0.125 mM for acetyl-CoA (cosubstrate tryptamine, liver) [Rattus norvegicus]; 0.24 mM for tryptamine (liver) [Rattus norvegicus]; 0.53 mM for tryptamine (pineal gland) [Rattus norvegicus]
Localisation: cytosol [Rattus norvegicus]
Source tissue: liver (non-inducible) [Rattus norvegicus]; pineal gland (inducible) [Rattus norvegicus]
Subunits: dimer (2 * 12000, liver, gel filtration in the presence of cysteamine) [Rattus norvegicus]; tetramer (4 * 10000, pineal gland, gel filtration in the presence of cysteamine) [Rattus norvegicus]
Molecular weight: 10000 Da (4 * 10000, pineal gland, gel filtration in the presence of cysteamine) [Rattus norvegicus]; 12000 Da (2 * 12000, liver, gel filtration in the presence of cysteamine) [Rattus norvegicus]; 26000 Da (liver, gel filtration) [Rattus norvegicus]; 39000 Da (pineal gland, gel filtration) [Rattus norvegicus]
Stability: cysteamine stabilizes [Rattus norvegicus]

Ohtomi, M.; Sasaki, M.; Deguchi, T. Two arylamine N-acetyltransferases from chicken pineal gland as identified by cDNA cloning (1989), Eur. J. Biochem., 185, 253-261.
Organisms: Gallus gallus
Natural substrates and products: acetyl-CoA + serotonin -> CoA + N-acetylserotonin (key enzyme of circadian rhythm of melatonin synthesis)
Substrates and products: acetyl-CoA + 5-methoxytryptamine -> CoA + N-acetyl-5-methoxytryptamine; acetyl-CoA + beta-phenylethylamine -> CoA + N-(2-phenylethyl)-acetaminde; acetyl-CoA + tryptamine -> CoA + N-acetyltryptamine
Source tissue: kidney; pineal gland

Namboodiri, M.A.A.; Dubbels, R.; Klein, D.C. Arylalkylamine N-acetyltransferase from mammalian pineal gland (1987), Methods Enzymol., 142, 583-590.
Organisms: Ovis aries, Rattus norvegicus
Natural substrates and products: acetyl-CoA + serotonin -> CoA + N-acetylserotonin (initial reaction in melatonin synthesis from serotonin) [Rattus norvegicus, Ovis aries]
Substrates and products: acetyl-CoA + beta-phenylethylamine -> CoA + N-(2-phenylethyl)-acetaminde [Rattus norvegicus, Ovis aries]; acetyl-CoA + serotonin -> CoA + N-acetylserotonin (i.e. 5-hydroxytryptamine) [Rattus norvegicus, Ovis aries]; acetyl-CoA + tryptamine -> CoA + N-acetyltryptamine [Rattus norvegicus, Ovis aries]; arylamines, such as aniline or p-phenetidine are very poor substrates [Rattus norvegicus, Ovis aries]
Metals and ions: activation by salts as a function of ionic strength [Rattus norvegicus, Ovis aries]
Inhibitors (-): Disulfides (in vivo and in vitro, reversible by dithiothreitol) [Ovis aries, Rattus norvegicus]; Peptides containing a disulfide bond [Ovis aries, Rattus norvegicus]; Zn2+ (at low concentration) [Ovis aries, Rattus norvegicus]
Specific activity: 0.000195 µmol/min/mg [Ovis aries]
Source tissue: pineal gland [Rattus norvegicus, Ovis aries]
Molecular weight: multiple forms, from 10000 Da via 39000 Da to 100000 Da [Ovis aries]
Stability: acetyl-CoA stabilizes [Rattus norvegicus, Ovis aries]; ATP stabilizes [Rattus norvegicus, Ovis aries]; freezing markedly decreases activity [Rattus norvegicus, Ovis aries]; polyanions stabilize [Rattus norvegicus, Ovis aries]
Storage: 0-2°C, up to 72 h [Rattus norvegicus, Ovis aries]
Purification: affinity chromatography on Sepharose CoA [Ovis aries]

Voisin, P.; Namboodiri, M.A.A.; Klein, D.C. Arylamine N-acetyltransferase and arylalkylamine N-acetyltransferase in the mammalian pineal gland (1984), J. Biol. Chem., 259, 10913-10918.
Organisms: Ovis aries, Rattus norvegicus
Substrates and products: acetyl-CoA + 5-methoxytryptamine -> CoA + N-acetyl-5-methoxytryptamine [Rattus norvegicus, Ovis aries]; acetyl-CoA + 6-fluorotryptamine -> CoA + N-acetyl-6-fluorotryptamine [Rattus norvegicus, Ovis aries]; acetyl-CoA + beta-phenylethylamine -> CoA + N-(2-phenylethyl)-acetaminde [Rattus norvegicus, Ovis aries]; acetyl-CoA + serotonin -> CoA + N-acetylserotonin (i.e. 5-hydroxytryptamine) [Rattus norvegicus, Ovis aries]; acetyl-CoA + tryptamine -> CoA + N-acetyltryptamine [Rattus norvegicus, Ovis aries]; arylamines, such as aniline or p-phenetidine are very poor substrates [Rattus norvegicus, Ovis aries]
KM: apparent Km-values [Rattus norvegicus, Ovis aries]
Source tissue: pineal gland [Rattus norvegicus, Ovis aries]
Stability: acetyl-CoA stabilizes [Rattus norvegicus, Ovis aries]
Storage: 4°C, 25% loss of activity within 48 h [Ovis aries]; 4°C, t1/2: 24 h [Rattus norvegicus]
Purification: partial [Rattus norvegicus]

Withyachumnarnkul, B.; Pongsa-Asawapaiboon, A.; Poolsanguan, B. Characteristics of the enzyme N-acetyltransferase in the optic lobe of the giant freshwater prawn, Macrobrrachium rosenbergii (1993), Comp. Biochem. Physiol. B, 104, 449-454.
Organisms: Macrobrachium rosenbergii
Protein: giant freshwater prawn
Substrates and products: acetyl-CoA + tryptamine -> CoA + N-acetyltryptamine
Source tissue: optic lobe
pH optimum: 6.5
Temperature optimum: 25 °C
Thermal stability: 25 °C (stable for 3 h)

Namboodiri, M.A.A.; Brownstein, M.J.; Voisin, P.; Weller, J.L.; Klein, D.C. A simple and rapid method for the purification of ovine pineal arylalkylamine N-acetyltransferase (1987), J. Neurochem., 48, 580-585.
Organisms: Ovis aries, Rattus norvegicus
Source tissue: pineal gland [Rattus norvegicus, Ovis aries]

Rodriguez-Cabello, J.C.; Agapito, M.T.; Garcia-Herrero, I.; Recio, J.M. Effects of EGTA and calmodulin, neutral thiol proteinases and protein kinase C inhibitors on loss of chicken pineal serotonin N-acetyltransferase activity (1989), J. Comp. Physiol. B, 159, 583-588.
Organisms: Gallus gallus
Source tissue: pineal gland

Namboodiri, M.A.A.; Brownstein, M.J.; Weller, J.L.; Voisin, P.; Klein, D.C. Multiple forms of arylalkylamine N-acetyltransferases in the rat pineal gland: purification of one molecular form (1987), J. Pineal Res., 4, 235-246.
Organisms: Rattus norvegicus
Source tissue: pineal gland
Subunits: x * 11000, SDS-PAGE
Molecular weight: two molecular forms: 10000 Da and 95000 Da, HPLC size exclusion chromatography with ammonium acetate; 11000 Da (x * 11000, SDS-PAGE); 30000 Da (gel filtration with sodium citrate)

Deguchi, T. Characteristics of serotonin-acetyl coenzyme A N-acetyltransferase in pineal gland of rat (1975), J. Neurochem., 24, 1083-1085.
Organisms: Rattus norvegicus
Substrates and products: acetyl-CoA + 5-methoxytryptamine -> CoA + N-acetyl-5-methoxytryptamine; acetyl-CoA + beta-phenylethylamine -> CoA + N-(2-phenylethyl)-acetaminde (also substrate: phenylethylamine derivatives without a beta-hydroxy group); acetyl-CoA + serotonin -> CoA + N-acetylserotonin (i.e. 5-hydroxytryptamine); acetyl-CoA + tryptamine -> CoA + N-acetyltryptamine; no substrates are phenylethanolamine derivatives with a beta-hydroxy group
KM: 0.6 mM for tryptamine; 2 mM for serotonin
Source tissue: liver; pineal gland

Fleming, J.V.; Barrett, P.; Coon, S.L.; Klein, D.C.; Morgan, P.J. Ovine arylalkylamine N-acetyltransferase in the pineal and pituitary glands: differences in function and regulation (1999), Endocrinology, 140, 972-978.
Organisms: Ovis aries
Substrates and products: acetyl-CoA + tryptamine -> CoA + N-acetyltryptamine
Source tissue: pituitary gland (mainly pars tuberalis, much less than in pineal gland, probably different regulation)

Falcon, J.; Galarneau, K.M.; Weller, J.L.; Ron, B.; Chen, G.; Coon, S.L.; Klein, D.C. Regulation of arylalkylamine N-acetyltransferase-2 (AANAT2, EC 2.3.1.87) in the fish pineal organ: evidence for a role of proteasomal proteolysis (2001), Endocrinology, 142, 1804-1813.
Organisms: Esox sp., Sparus aurata, trout
Protein: light regulation of circadian rhythm in melatonin secretion [Esox sp., Sparus aurata, trout]
Substrates and products: acetyl-CoA + tryptamine -> CoA + N-acetyltryptamine [trout, Sparus aurata, Esox sp.]
Source tissue: pineal gland [Esox sp.]
Subunits: x * 26000, SDS-PAGE [Esox sp.]
Molecular weight: 26000 Da (x * 26000, SDS-PAGE) [Esox sp.]

Coon, S.L.; Del Olmo, E.; Young, W.S.; Klein, D.C. Melatonin synthesis enzymes in Macaca mulatta: focus on arylalkylamine N-acetyltransferase (EC 2.3.1.87) (2002), J. Clin. Endocrinol. Metab., 87, 4699-4706.
Organisms: Macaca mulatta
Protein: AANAT (O97756)
Source tissue: pineal gland 4fold increase at night; retina 4fold increase at night

Aisien, S.O.; Hellmund, C.; Walter, R.D. Characterization of the arylalkylamine N-acetyltransferase in Onchocerca volvulus (1996), Parasitol. Res., 82, 369-371.
Organisms: Onchocerca volvulus
Protein: human filarial parasite
Substrates and products: acetyl-CoA + 5-hydroxytryptamine -> CoA + N-acetyl-5-hydroxytryptamine; acetyl-CoA + beta-phenylethylamine -> CoA + N-(2-phenylethyl)-acetaminde; acetyl-CoA + octopamine -> CoA + N-acetyloctopamine; acetyl-CoA + tryptamine -> CoA + N-acetyltryptamine; acetyl-CoA + tyramine -> CoA + N-acetyltyramine
Inhibitors (-): p-chloro-mercuribenzoate
KM: 0.0015 mM for tyramine; 0.002 mM for tryptamine; 0.002 mM for octopamine; 0.009 mM for beta-phenylethylamine; 0.024 mM for 5-hydroxytryptamine
Molecular weight: 37000 Da (gel filtration)
pH optimum: 8.5
Purification: partial

Obsil, T.; Ghirlando, R.; Klein, D.C.; Ganguly, S.; Dyda, F. Crystal structure of the 14-3-3zeta:serotonin N-acetyltransferase complex: a role for scaffolding in enzyme regulation (2001), Cell, 105, 257-267.
Organisms: Ovis aries

Hamada, T.; Ootomi, M.; Horikawa, K.; Niki, T.; Wakamatu, H.; Ishida, N. The expression of the melatonin synthesis enzyme: arylalkylamine N-acetyltransferase in the suprachiasmatic nucleus of rat brain (1999), Biochem. Biophys. Res. Commun., 258, 772-777.
Organisms: Rattus norvegicus
Protein: regulation by circadian clock at posttranscriptional level
Source tissue: brain (suprachiasmatic nucleus)

Amherd, R.; Hintermann, E.; Walz, D.; Affolter, M.; Meyer, U.A. Purification, cloning, and characterization of a second arylalkylamine N-acetyltransferase from Drosophila melanogaster (2000), DNA Cell Biol., 19, 697-705.
Organisms: Drosophila melanogaster, Drosophila melanogaster AANAT2
Protein: AANAT2 [Drosophila melanogaster, Drosophila melanogaster AANAT2]
Reaction and mechanism: acetyl-CoA + a 2-arylethylamine = CoA + an N-acetyl-2-arylethylamine (mechanism) [Drosophila melanogaster]
Substrates and products: acetyl-CoA + tryptamine -> CoA + N-acetyltryptamine [Drosophila melanogaster, Drosophila melanogaster AANAT2]
Subunits: x * 29200, SDS-PAGE [Drosophila melanogaster]
Molecular weight: 29200 Da (x * 29200, SDS-PAGE) [Drosophila melanogaster]
Cloning: AANAT2 [Drosophila melanogaster]

Alonso-Gomez, A.L.; Valenciano, A.I.; Alonso-Bedate, M.; Delgado, M.J. Differential characteristics and regulation of arylamine and arylalkylamine N-acetyltransferases in the frog retina (Rana perezi) (1995), Neurochem. Int., 26, 223-231.
Organisms: Pelophylax perezi
Protein: regulated by a daily photocycle
Substrates and products: acetyl-CoA + p-phenetidine -> CoA + N-(4-ethoxyphenyl)-aecetamide
Inhibitors (-): serotonin (strong, mixed kinetics)
KM: 0.003 mM for acetyl-CoA; 0.011 mM for p-phenetidine
Localisation: soluble

Ivanova, T.N.; Michael Iuvone, P. Melatonin synthesis in retina: circadian regulation of arylalkylamine N-acetyltransferase activity in cultured photoreceptor cells of embryonic chicken retina (2003), Brain Res., 973, 56-63.
Organisms: Gallus gallus
Protein: embryo, light-dark regulation of enzyme
Natural substrates and products: enzyme activity in cultured cells is suppressed by light, as it is in vivo. The ability to express circadian regulation of the enzyme activity is an intrinsic property of retinal cells that can develop in vitro
Source tissue: photoreceptor (cultured photoreceptor cells of embryonic retina); retina (cultured photoreceptor cells); retina (cultured photoreceptor cells of embryonic retina)
Names used: AANAT; arylalkylamine N-acetyltransferase

De Angelis, J.; Gastel, J.; Klein, D.C.; Cole, P.A. Kinetic analysis of the catalytic mechanism of serotonin N-acetyltransferase (EC 2.3.1.87) (1998), J. Biol. Chem., 273, 3045-3050.
Organisms: Ovis aries
Protein: glutathione S-transferase fusion protein, fused and cleaved form
Reaction and mechanism: acetyl-CoA + a 2-arylethylamine = CoA + an N-acetyl-2-arylethylamine (ordered bi-bi sequential mechanism)
Substrates and products: acetyl-CoA + tryptophol -> CoA + N-acetyltryptophol (structural analogue to tryptamine)
Inhibitors (-): desulfo-CoA (dead end inhibitor analog, competitive versus CoA); tryptophol (dead end inhibitor analog, competitive versus tryptamine)

Tsuboi, S.; Kotani, Y.; Ogawa, K.i.; Hatanaka, T.; Yatsushiro, S.; Otsuka, M.; Moriyama, Y. An Intramolecular Disulfide Bridge as a Catalytic Switch for Serotonin N-Acetyltransferase (2002), J. Biol. Chem., 277, 44229-44235.
Organisms: Rattus norvegicus
Protein: Aanat (Q64666)
Inhibitors (-): glutathione (reversible, acetyl-CoA protects); N-ethylmaleimide (irreversible, acetyl-CoA protects); oxygen (reversible, acetyl-CoA protects)
KM: formation and cleavage of a disulfide bond produce active/inactive states of enzyme
Variants: C177A (fully active, not sensitive to oxidation or N-ethylmaleimide); C61A (fully active, not sensitive to oxidation or N-ethylmaleimide)

Scheibner, K.A.; De Angelis, J.; Burley, S.K.; Cole, P.A. Investigation of the roles of catalytic residues in serotonin N-acetyltransferase (2002), J. Biol. Chem., 277, 18118-18126.
Organisms: Ovis aries
Protein: AANAT (Q29495)
Variants: H120Q (crystallographic studies, role in enzymic reaction); H122Q (crystallographic studies, role in enzymic reaction); H122Q/H120Q (crystallographic studies, role in enzymic reaction); Y168F (crystallographic studies, role in enzymic reaction)

Khalil, E.M.; De Angelis, J.; Cole, P.A. Indoleamine analogs as probes of the substrate selectivity and catalytic mechanism of serotonin N-acetyltransferase (1998), J. Biol. Chem., 273, 30321-30327.
Organisms: Ovis aries
Reaction and mechanism: acetyl-CoA + a 2-arylethylamine = CoA + an N-acetyl-2-arylethylamine (mechanism)
Substrates and products: acetyl-CoA + 3-indolebutylamine -> CoA + N-acetyl-(3-indol-3-yl-butyl)-amine (60-fold less efficiently than serotonin); acetyl-CoA + 3-indolepropylamine -> CoA + N-acetyl-(3-indol-3-yl-propyl)-amine (20-fold less efficiently than serotonin); acetyl-CoA + alpha-methyltryptamine -> CoA + N-acetyl-alpha-methyltryptamine (racemic, 9:1 stereoselectivity for R-enantiomer, less efficiently than serotonin); acetyl-CoA + Nomega-methyltryptamine -> CoA + ? (less efficiently than serotonin)
Inhibitors (-): alpha-trifluoromethyltryptamine (modest, competitive)

Ferry, G.; Loynel, A.; Kucharczyk, N.; Bertin, S.; Rodriguez, M.; Delagrange, P.; Galizzi, J.P.; Jacoby, E.; Volland, J.P.; Lesieur, D.; Renard, P.; Canet, E.; Fauchere, J.L.; Boutin, J.A. Substrate specificity and inhibition studies of human serotonin N-acetyltransferase (2000), J. Biol. Chem., 275, 8794-8805.
Organisms: Homo sapiens, Ovis aries
Protein: recombinant enzyme [Homo sapiens]
Substrates and products: acetyl-CoA + 5-methoxytryptamine -> CoA + N-acetyl-5-methoxytryptamine [Homo sapiens]; acetyl-CoA + beta-phenylethylamine -> CoA + N-(2-phenylethyl)-acetaminde [Homo sapiens, Ovis aries]; acetyl-CoA + serotonin -> CoA + N-acetylserotonin (i.e. 5-hydroxytryptamine) [Homo sapiens, Ovis aries]; acetyl-CoA + tryptamine -> CoA + N-acetyltryptamine [Homo sapiens, Ovis aries]; acetyl-CoA + tyramine -> CoA + N-acetyltyramine (very poor substrate) [Homo sapiens]; further substrates: selected synthetic amines [Homo sapiens]
Inhibitors (-): Melatonin (IC50 0.16 mM) [Homo sapiens]; inhibition values of peptide inhibitors [Homo sapiens]
IC50: 0.16 mM for Melatonin (IC50 0.16 mM) [Homo sapiens]
KM: 0.11 mM for tryptamine [Ovis aries]; 0.125 mM for serotonin [Ovis aries]; 0.173 mM for beta-phenylethylamine [Homo sapiens]; 0.18 mM for acetyl-CoA [Ovis aries]; 0.2 mM for 5-methoxytryptamine [Homo sapiens]; 0.55 mM for acetyl-CoA [Homo sapiens]; 0.91 mM for tryptamine [Homo sapiens]; 1.23 mM for serotonin [Homo sapiens]

Ichihara, N.; Okada, M.; Takeda, M. Characterization and purification of polymorphic arylalkylamine N-acetyltransferase from the American cockroach, Periplaneta americana (2001), Insect Biochem. Mol. Biol., 32, 15-22.
Organisms: Periplaneta americana
Protein: cockroach, two isoforms
Source tissue: midgut (female); testis (testicular acessory gland)
Subunits: monomer (1 * 28000, SDS-PAGE)
Molecular weight: 28000 Da (1 * 28000, SDS-PAGE)

Ichihara, N.; Okada, M.; Nakagawa, H.; Takeda, M. Purification and characterization of arylalkylamine N-acetyltransferase from cockroach testicular organs (1997), Insect Biochem. Mol. Biol., 27, 241-246.
Organisms: Periplaneta americana
Substrates and products: acetyl-CoA + 5-hydroxytryptamine -> CoA + N-acetyl-5-hydroxytryptamine; acetyl-CoA + octopamine -> CoA + N-acetyloctopamine; acetyl-CoA + serotonin -> CoA + N-acetylserotonin (i.e. 5-hydroxytryptamine); acetyl-CoA + tryptamine -> CoA + N-acetyltryptamine; acetyl-CoA + tyramine -> CoA + N-acetyltyramine
Source tissue: testis (testicular acessory gland)
Subunits: monomer (1 * 28000, SDS-PAGE)
Molecular weight: 28000 Da (1 * 28000, SDS-PAGE); 30000 Da (gel filtration)
pH optimum: 6

Asano, H.; Bembenek, J.; Takeda, M. Multiple forms of arylalkylamine N-acetyltransferase (NAT) from cockroach female colleterial glands and activity changes during oocyte maturation (2003), Comp. Biochem. Physiol. A, 134A, 795-803.
Organisms: Periplaneta americana
Substrates and products: acetyl-CoA + serotonin -> CoA + N-acetylserotonin; acetyl-CoA + tryptamine -> CoA + N-acetyltryptamine
Source tissue: colleterial gland (female. The left gland contains higher activity than the right gland)
pH optimum: 6 (two pH optima, pH 6.0 and pH 9.5, which change during oocyte maturation); 9.5 (two pH optima, pH 6.0 and pH 9.5, which change during oocyte maturation)
Names used: arylalkylamine N-acetyltransferase; NAT

Bembenek, J.; Sehadova, H.; Ichihara, N.; Takeda, M. Day/night fluctuations in melatonin content, arylalkylamine N-acetyltransferase activity and NAT mRNA expression in the CNS, peripheral tissues and hemolymph of the cockroach, Periplaneta americana (2005), Comp. Biochem. Physiol. B, 140, 27-36.
Organisms: Periplaneta americana
Natural substrates and products: NAT could be a clock-controlled gene functioning as an output regulator of the circadian clock
Source tissue: brain (highest level of activity at night)
Names used: arylalkylamine N-acetyltransferase; NAT

Ferry, G.; Ubeaud, C.; Mozo, J.; Pean, C.; Hennig, P.; Rodriguez, M.; Scoul, C.; Bonnaud, A.; Nosjean, O.; Galizzi, J.P.; Delagrange, P.; Renard, P.; Volland, J.P.; Yous, S.; Lesieur, D.; Boutin, J.A. New substrate analogues of human serotonin N-acetyltransferase produce in situ specific and potent inhibitors (2004), Eur. J. Biochem., 271, 418-428.
Organisms: Homo sapiens
Natural substrates and products: the enzyme catalyzes the rate-limiting step in melatonin synthesis
Substrates and products: acetyl-CoA + phenylethylamine -> CoA + N-acetyl-phenylethylamine
Inhibitors (-): 2-bromo-N-[2-(5-fluoro-1-benzothien-3-yl)ethyl]acetamide (IC50: 0.00039 mM); bromoacetyltryptamine (IC50: 0.0014 mM); methyl 3-[2-[(bromoacetyl)amino]ethyl]-1-benzothiophene-5-carboxylate (IC50: 0.00225 mM); N-[2-(2-benzyl-5-methoxy-benzofuran-3-yl)ethyl]iodoacetamide (IC50: 0.0087 mM); N-[2-(2-phenyl-benzo [b]thiophen-3-yl)ethyl]bromoacetamide (IC50: 0.001 mM); N-[2-(3-ethyl-7-methoxy-napht-1-yl)ethyl]iodoacetamide (IC50: 0.0006 mM); N-[2-(5-bromo-benzo[b]thiophen-3-yl)ethyl]bromoacetamide (IC50: 0.00378 mM); N-[2-(5-chloro-benzo[b]thiophen-3-yl)ethyl]bromoacetamide (IC50: 0.00018 mM); N-[2-(5-ethyl-1-benzothien-3-yl)ethyl]-2-iodoacetamide (IC50: 0.002 mM); N-[2-(5-ethyl-benzo[b]thiophen-3-yl)ethyl]bromoacetamide (IC50: 0.00071 mM); N-[2-(5-fluoro-1H-indol-3-yl)ethyl]bromoacetamide (IC50: 0.0056 mM); N-[2-(5-hydroxy-benzo[b]thiophen-3-yl)ethyl]bromoacetamide (IC50: 0.00018 mM); N-[2-(7-ethyl-1,2,3,4-tetrahydronapht-1-yl)ethyl]iodooacetamide (IC50: above 0.1 mM); N-[2-(7-ethyl-napht-1-yl)ethyl]-bromoacetamide (IC50: 0.00177 mM); N-[2-(7-hydroxy-naphth-1-yl)ethyl]bromoacetamide (IC50: 0.00072 mM); N-[2-(7-methoxy-3-(3-trifluoromethylphenyl)-napht-1-yl)ethyl]iodoacetamide (IC50: 0.045 mM); N-[2-(7-methoxy-8-propenyl-napht-1-yl)ethyl]-iodoacetamide (IC50: above 0.1 mM); N-[2-(7-methoxy-napht-1-yl)ethyl]bromoacetamide (IC50: 0.002 mM); N-[2-(7-propoxy-napht-1-yl)ethyl]iodoacetamide (IC50: 0.0042 mM)
IC50: 0.00018 mM for N-[2-(5-hydroxy-benzo[b]thiophen-3-yl)ethyl]bromoacetamide (IC50: 0.00018 mM); 0.00018 mM for N-[2-(5-chloro-benzo[b]thiophen-3-yl)ethyl]bromoacetamide (IC50: 0.00018 mM); 0.00039 mM for 2-bromo-N-[2-(5-fluoro-1-benzothien-3-yl)ethyl]acetamide (IC50: 0.00039 mM); 0.0006 mM for N-[2-(3-ethyl-7-methoxy-napht-1-yl)ethyl]iodoacetamide (IC50: 0.0006 mM); 0.00071 mM for N-[2-(5-ethyl-benzo[b]thiophen-3-yl)ethyl]bromoacetamide (IC50: 0.00071 mM); 0.00072 mM for N-[2-(7-hydroxy-naphth-1-yl)ethyl]bromoacetamide (IC50: 0.00072 mM); 0.001 mM for N-[2-(2-phenyl-benzo [b]thiophen-3-yl)ethyl]bromoacetamide (IC50: 0.001 mM); 0.0014 mM for bromoacetyltryptamine (IC50: 0.0014 mM); 0.00177 mM for N-[2-(7-ethyl-napht-1-yl)ethyl]-bromoacetamide (IC50: 0.00177 mM); 0.002 mM for N-[2-(7-methoxy-napht-1-yl)ethyl]bromoacetamide (IC50: 0.002 mM); 0.002 mM for N-[2-(5-ethyl-1-benzothien-3-yl)ethyl]-2-iodoacetamide (IC50: 0.002 mM); 0.00225 mM for methyl 3-[2-[(bromoacetyl)amino]ethyl]-1-benzothiophene-5-carboxylate (IC50: 0.00225 mM); 0.00378 mM for N-[2-(5-bromo-benzo[b]thiophen-3-yl)ethyl]bromoacetamide (IC50: 0.00378 mM); 0.0042 mM for N-[2-(7-propoxy-napht-1-yl)ethyl]iodoacetamide (IC50: 0.0042 mM); 0.0056 mM for N-[2-(5-fluoro-1H-indol-3-yl)ethyl]bromoacetamide (IC50: 0.0056 mM); 0.0087 mM for N-[2-(2-benzyl-5-methoxy-benzofuran-3-yl)ethyl]iodoacetamide (IC50: 0.0087 mM); 0.045 mM for N-[2-(7-methoxy-3-(3-trifluoromethylphenyl)-napht-1-yl)ethyl]iodoacetamide (IC50: 0.045 mM); 0.1 mM for N-[2-(7-ethyl-1,2,3,4-tetrahydronapht-1-yl)ethyl]iodooacetamide (IC50: above 0.1 mM); 0.1 mM for N-[2-(7-methoxy-8-propenyl-napht-1-yl)ethyl]-iodoacetamide (IC50: above 0.1 mM)
Cloning: expression in Escherichia coli
Names used: arylalkylamine N-acetyltransferase; serotonin N-acetyltransferase

Zilberman-Peled, B.; Benhar, I.; Coon, S.L.; Ron, B.; Gothilf, Y. Duality of serotonin-N-acetyltransferase in the gilthead seabream (Sparus aurata): molecular cloning and characterization of recombinant enzymes (2004), Gen. Comp. Endocrinol., 138, 139-147.
Organisms: Sparus aurata
Protein: AANAT2 (Q68SL6), AANAT1 (Q68SL7)
Natural substrates and products: AANAT1 may carry out an as yet unknown function that involves acetylation of arylalkylamines other than serotonin; AANAT2 is responsible for the production of large amounts of melatonin that is released into the circulation and exerts an endocrine role
Substrates and products: acetyl-CoA + phenylethylamine -> CoA + N-acetyl-phenylethylamine; acetyl-CoA + serotonin -> CoA + N-acetylserotonin; acetyl-CoA + serotonin -> CoA + N-acetylserotonin (AANAT2 acetylates serotonin about 10times faster than AANAT1); acetyl-CoA + tryptamine -> CoA + N-acetyltryptamine; acetyl-CoA + tyramine -> CoA + N-acetyltyramine; insignificant activity in presence of phenylethylamine or tyramine
Metals and ions: NaCl (optimal activity at 0.5 M)
Activators (+): phosphate (optimal activity at 0.1 M); phosphate (optimal activity at 0.3 M)
Inhibitors (-): Melatonin (IC50: 0.26 mM); no inhibition by serotonin or tryptamin above 1 mM. No inhibition by melatonin; N-acetylserotonin (IC50: 0.68 mM; very slightly); serotonin (above 1 mM); tryptamine (above 1 mM)
IC50: 0.26 mM for Melatonin (IC50: 0.26 mM); 0.68 mM for N-acetylserotonin (IC50: 0.68 mM)
KM: 0.05 mM for serotonin; 0.1 mM for tryptamine; 0.34 mM for Phenylethylamine; 0.62 mM for acetyl-CoA; 1.11 mM for acetyl-CoA (pH 6.8, 27°C); 1.25 mM for tyramine; 1.4 mM for tryptamine (pH 6.8, 27°C); 2.05 mM for serotonin (pH 6.8, 27°C)
Source tissue: photoreceptor; pineal gland
pH optimum: 6.5
Temperature optimum: 27 °C; 36 °C
Temperature range: 40 °C (0°C: about 55% of maximal activity, 47°C: about 50% of maximal activity); 20-47 °C (20°C: about 40% of maximal activity, 47°C: about 35% of maximal activity)
Names used: AANAT1; AANAT2; serotonin-N-acetyltransferase

Choi, B.H.; Chae, H.D.; Park, T.J.; Oh, J.; Lim, J.; Kang, S.S.; Ha, H.; Kim, K.T. Protein kinase C regulates the activity and stability of serotonin N-acetyltransferase (2004), J. Neurochem., 90, 442-454.
Organisms: Rattus norvegicus
Substrates and products: acetyl-CoA + tryptamine -> CoA + N-acetyltryptamine
Activators (+): forskolin (decreases KM-value for tryptamine by 32%); phorbol 12-myristate 13-acetate (decreases KM-value for tryptamine by 44%)
KM: 0.291 mM for tryptamine (pH 6.8, 37°C, mutant enzyme S192V); 0.317 mM for tryptamine (pH 6.8, 37°C, mutant enzyme T29V/S203G); 0.344 mM for tryptamine (pH 6.8, 37°C, mutant enzyme T127V); 0.361 mM for tryptamine (pH 6.8, 37°C, wild-type enzyme); 0.413 mM for tryptamine (pH 6.8, 37°C, mutant enzyme T29V); 0.417 mM for tryptamine (pH 6.8, 37°C, mutant enzyme S203G)
Source tissue: pineal gland
Post-translational modification: phosphoprotein (phosphorylated at Thr29 by protein kinase C activation through the alpha1-adrenergic receptor in rat pineal glands. Phosphorylation may contribute to the stability and activity of the enzyme)
Variants: S192V (decrease in Km-value obtained by treatment with phorbol 12-myristate 13-acetate or forskolin is similar to the decrease observed in wild-type cells); T127V (decrease in Km-value obtained by treatment with phorbol 12-myristate 13-acetate or forskolin is similar to the decrease observed in wild-type cells); T29V (mutant enzyme shows an increase in Km-value obtained by treatment with phorbol 12-myristate 13-acetate or forskolin, decrease in Km-value is observed in wild-type cells); T29V/S203G (mutant enzyme shows an increase in Km-value obtained by treatment with phorbol 12-myristate 13-acetate or forskolin, decrease in Km-value is observed in wild-type cells)
Names used: AANAT; serotonin N-acetyltransferase

Schomerus, C.; Laedtke, E.; Korf, H.W. Activation of arylalkylamine N-acetyltransferase by phorbol esters in bovine pinealocytes suggests a novel regulatory pathway in melatonin synthesis (2004), J. Neuroendocrinol., 16, 741-749.
Organisms: Bos taurus
Activators (+): 4beta-phorbol 12-myristate 13-acetate (stimulates activity on a posttranscriptional level in a cAMP-independent manner); phorbol 12,13-dibutyrate (stimulates activity on a posttranscriptional level)
Source tissue: pinealocyte

Ganguly, S.; Weller, J.L.; Ho, A.; Chemineau, P.; Malpaux, B.; Klein, D.C. Melatonin synthesis: 14-3-3-dependent activation and inhibition of arylalkylamine N-acetyltransferase mediated by phosphoserine-205 (2005), Proc. Natl. Acad. Sci. USA, 102, 1222-1227.
Organisms: Ovis aries
Natural substrates and products: acetyl-CoA + serotonin -> CoA + N-acetylserotonin (penultimate enzyme in melatonin pathway)
Substrates and products: acetyl-CoA + serotonin -> CoA + N-acetylserotonin; acetyl-CoA + tryptamine -> N-acetyltryptamine + CoA
KM: 0.17 mM for tryptamine (pH 6.8, 30°C, phosphorylated T31, unphosphorylated S205); 0.18 mM for tryptamine (pH 6.8, 30°C, unphosphorylated enzyme); 0.25 mM for tryptamine (pH 6.8, 30°C, mutant enzyme S205A, phosphorylated T31); 0.28 mM for tryptamine (pH 6.8, 30°C, mutant enzyme S205A, unphosphorylated); 0.3 mM for tryptamine (pH 6.8, 30°C, mutant enzyme T31A, phosphorylated S205); 0.31 mM for tryptamine (pH 6.8, 30°C, mutant enzyme T31A, unphosphorylated)
Source tissue: pineal gland
Post-translational modification: phosphoprotein (cAMP-dependent protein kinase-mediated phosphorylation of AANAT T31. Phosphorylation of T31 promotes binding of AANA to the dimeric 14-3-3 protein, which activates AANAT by increasing arylalkylamine affinity. A second AANAT cAMP-dependent protein kinase phosphorylation site, S205, is found to be 55% phosphorylated at night, when T31 is about 40% phosphorylated. AANAT is dual-phosphorylated. Light-exposure at night decreases T31 and S205 phosphorylation)
Variants: S205A (1.6fold increase in Km-value for tryptamine compared to wild-type enzyme); T31A (1.7fold increase in KM-value for tryptamine compared to wild-type enzyme)
Names used: AANAT

Ferry, G.; Ubeaud, C.; Dauly, C.; Mozo, J.; Guillard, S.; Berger, S.; Jimenez, S.; Scoul, C.; Leclerc, G.; Yous, S.; Delagrange, P.; Boutin, J.A. Purification of the recombinant human serotonin N-acetyltransferase (EC 2.3.1.87): further characterization of and comparison with AANAT from other species (2004), Protein Expr. Purif., 38, 84-98.
Organisms: Homo sapiens, Ovis aries, Rattus norvegicus
Protein: AANAT (Q16613) [Homo sapiens]; Aanat (Q64666) [Rattus norvegicus]
Substrates and products: acetyl-CoA + 2,5-dimethoxyphenylethylamine -> CoA + ? (24% of the activity with 2-phenylethylamine) [Homo sapiens]; acetyl-CoA + 2,5-dimethoxyphenylethylamine -> CoA + N-acetyl-2,5-dimethoxyphenylethylamine (68% of the activity with 2-phenylethylamine) [Ovis aries]; acetyl-CoA + 2-(2,3-dichlorophenyl)-ethylamine -> CoA + N-acetyl-2-(2,3-dichlorophenyl)-ethylamine (78% of the activity with 2-phenylethylamine) [Homo sapiens]; acetyl-CoA + 2-(2,3-dichlorophenyl)-ethylamine -> CoA + N-acetyl-2-(2,3-dichlorophenyl)-ethylamine (84% of the activity with 2-phenylethylamine) [Ovis aries]; acetyl-CoA + 2-(2-chlorophenyl)-ethylamine -> CoA + N-acetyl-2-(2-chlorophenyl)-ethylamine (102% of the activity with 2-phenylethylamine) [Ovis aries]; acetyl-CoA + 2-(2-chlorophenyl)-ethylamine -> CoA + N-acetyl-2-(2-chlorophenyl)-ethylamine (130% of the activity with 2-phenylethylamine) [Homo sapiens]; acetyl-CoA + 2-(3,4-dihydroxyphenyl)-ethylamine -> CoA + N-acetyl-2-(3,4-dihydroxyphenyl)-ethylamine (64% of the activity with 2-phenylethylamine) [Ovis aries]; acetyl-CoA + 2-(3,4-dihydroxyphenyl)-ethylamine -> CoA + N-acetyl-2-(3,4-dihydroxyphenyl)-ethylamine (7% of the activity with 2-phenylethylamine) [Homo sapiens]; acetyl-CoA + 2-(3,4-dimethoxyphenyl)-ethylamine -> CoA + N-acetyl-2-(3,4-dimethoxyphenyl)-ethylamine (15% of the activity with 2-phenylethylamine) [Ovis aries]; acetyl-CoA + 2-(3,4-dimethoxyphenyl)-ethylamine -> CoA + N-acetyl-2-(3,4-dimethoxyphenyl)-ethylamine (4.4% of the activity with 2-phenylethylamine) [Homo sapiens]; acetyl-CoA + 2-(3-chlorophenyl)-ethylamine -> CoA + N-acetyl-2-(3-chlorophenyl)-ethylamine (110% of the activity with 2-phenylethylamine) [Ovis aries]; acetyl-CoA + 2-(3-chlorophenyl)-ethylamine -> CoA + N-acetyl-2-(3-chlorophenyl)-ethylamine (67% of the activity with 2-phenylethylamine) [Homo sapiens]; acetyl-CoA + 2-(3-fluorophenyl)-ethylamine -> CoA + N-acetyl-2-(3-fluorophenyl)-ethylamine (65% of the activity with 2-phenylethylamine) [Homo sapiens]; acetyl-CoA + 2-(3-fluorophenyl)-ethylamine -> CoA + N-acetyl-2-(3-fluorophenyl)-ethylamine (93% of the activity with 2-phenylethylamine) [Ovis aries]; acetyl-CoA + 2-(4-bromophenyl)-ethylamine -> CoA + N-acetyl-2-(4-bromophenyl)-ethylamine (48% of the activity with 2-phenylethylamine) [Homo sapiens]; acetyl-CoA + 2-(4-bromophenyl)-ethylamine -> CoA + N-acetyl-2-(4-bromophenyl)-ethylamine (87% of the activity with 2-phenylethylamine) [Ovis aries]; acetyl-CoA + 2-(4-chlorophenyl)ethylamine -> CoA + N-acetyl-2-(4-chlorophenyl)ethylamine (68% of the activity with 2-phenylethylamine) [Homo sapiens]; acetyl-CoA + 2-(4-chlorophenyl)ethylamine -> CoA + N-acetyl-2-(4-chlorophenyl)ethylamine (91% of the activity with 2-phenylethylamine) [Ovis aries]; acetyl-CoA + 2-(4-fluorophenyl)-ethylamine -> CoA + N-acetyl-2-(4-fluorophenyl)-ethylamine (116% of the activity with 2-phenylethylamine) [Homo sapiens]; acetyl-CoA + 2-(4-fluorophenyl)-ethylamine -> CoA + N-acetyl-2-(4-fluorophenyl)-ethylamine (60% of the activity with 2-phenylethylamine) [Ovis aries]; acetyl-CoA + 2-(p-fluorophenyl)-ethylamine -> CoA + N-acetyl-2-(p-fluorophenyl)-ethylamine (56% of the activity with 2-phenylethylamine) [Homo sapiens]; acetyl-CoA + 2-(p-fluorophenyl)-ethylamine -> CoA + N-acetyl-2-(p-fluorophenyl)-ethylamine (as active as with 2-phenylethylamine) [Ovis aries]; acetyl-CoA + 2-(p-nitrophenyl)-ethylamine -> CoA + N-acetyl-2-(p-nitrophenyl)-ethylamine (53% of the activity with 2-phenylethylamine) [Ovis aries]; acetyl-CoA + 2-(p-nitrophenyl)-ethylamine -> CoA + N-acetyl-2-(p-nitrophenyl)-ethylamine (9% of the activity with 2-phenylethylamine) [Homo sapiens]; acetyl-CoA + 2-(p-tolyl)-ethylamine -> CoA + N-acetyl-2-(p-tolyl)-ethylamine (60% of the activity with 2-phenylethylamine) [Homo sapiens]; acetyl-CoA + 2-(p-tolyl)-ethylamine -> CoA + N-acetyl-2-(p-tolyl)-ethylamine (87% of the activity with 2-phenylethylamine) [Ovis aries]; acetyl-CoA + 2-fluorophenylethylamine -> CoA + ? (69% of the activity with 2-phenylethylamine) [Homo sapiens]